EC 1.14.13.154: erythromycin 12-hydroxylase (BRENDA)
Reaction: erythromycin D + NADPH + H+ + O2 = erythromycin C + NADP+ + H2O
Class: Oxidoreductases > Acting on paired donors, with incorporation or reduction of molecular oxygen > With NADH or NADPH as one donor, and incorporation of one atom of oxygen into the other donor
Synonyms: CYP113A1, EryK, erythromycin C-12 hydroxylase
BRENDA pathways: macrolide antibiotic biosynthesis
KEGG pathways: Biosynthesis of 12-, 14- and 16-membered macrolides; Biosynthesis of secondary metabolites
MetaCyc pathways: erythromycin A biosynthesis; megalomicin A biosynthesis

Protein in Saccharopolyspora erythraea: eryK (P48635) [Chen 2008, Montemiglio 2010, Lee 2004, Stassi 1993, Savino 2009, Savino 2008]; studied in [Lambalot 1995]
Natural substrates and products in Saccharopolyspora erythraea: erythromycin D + NADPH + H+ + O2 -> erythromycin C + NADP+ + H2O [Lambalot 1995]
Substrates and products in Saccharopolyspora erythraea: erythromycin B + NADPH + H+ + O2 -> erythromycin A + NADP+ + H2O (1200-1900-fold preference for erythromycin D over the alternative C-12 hydroxylase substrate erythromycin B) [Lambalot 1995]; erythromycin D + NADPH + H+ + O2 -> erythromycin C + NADP+ + H2O (1200-1900-fold preference for erythromycin D over the alternative C-12 hydroxylase substrate erythromycin B) [Lambalot 1995]; in a Saccharopolyspora venezuelae pikC deletion mutant, EryK can catalyze the hydroxylation of YC-17 and narbomycin to generate methymycin/neomethymycin and pikromycin, respectively. EryK is flexible toward some alternative polyketides and can be useful for structural diversification of macrolides by post-polyketide synthase hydroxylation [Lee 2004]
Cofactors in Saccharopolyspora erythraea: cytochrome P-450 (a heme-thiolate protein (P-450)) [Lambalot 1995, Montemiglio 2010, Lee 2004, Stassi 1993, Savino 2009, Savino 2008]; NADPH [Lambalot 1995]
Inhibitors (-) in Saccharopolyspora erythraea: erythromycin D (substrate inhibition) [Lambalot 1995]; clotrimazole (induces a distortion of the internal helix I that affects the accessibility of the binding pocket by regulating the kink of the external helix G via a network of interactions that involves helix F) [Montemiglio 2010]; ketoconazole (induces a distortion of the internal helix I that affects the accessibility of the binding pocket by regulating the kink of the external helix G via a network of interactions that involves helix F) [Montemiglio 2010]
Ki in Saccharopolyspora erythraea: 0.0166 mM for erythromycin D (pH 7.5, 30°C) [Lambalot 1995]
KM in Saccharopolyspora erythraea: 0.008 mM for erythromycin D (pH 7.5, 30°C) [Lambalot 1995]
kcat in Saccharopolyspora erythraea: 1.8 s-1 for erythromycin D (pH 7.5, 30°C) [Lambalot 1995]
kcat/KM in Saccharopolyspora erythraea: 225 mM-1 s-1 for erythromycin D (pH 7.5, 30°C) [Lambalot 1995]
Function in Saccharopolyspora erythraea: malfunction (an Saccharopolyspora erythraea strain disrupted in eryK no longer produces erythromycin A but accumulates the B and D forms of the antibiotic) [Stassi 1993]; physiological function (the enzyme is responsible for the C-12 hydroxylation of the macrolactone ring, one of the last steps in erythromycin biosynthesis) [Stassi 1993]
Subunits in Saccharopolyspora erythraea: x * 43759, calculated from sequence [Stassi 1993]; monomer [Savino 2009]
Molecular weight in Saccharopolyspora erythraea: 43759 Da (x * 43759, calculated from sequence) [Stassi 1993]
pH optimum in Saccharopolyspora erythraea: 7.5 (assay at) [Lambalot 1995]
Temperature optimum in Saccharopolyspora erythraea: 30 °C (assay at) [Lambalot 1995]
Crystal structure in Saccharopolyspora erythraea: crystal structures of EryK in complex with the azole inhibitors ketoconazole and clotrimazole [Montemiglio 2010]; vapor diffusion at 21°C, three crystal forms of EryK are obtained in different crystallization conditions: with His tag (His6-EryK) in low salt conditions, without tag (EryK) in high salt, and in complex with its substrate erythromycin D (ErD-EryK) [Savino 2009]; different crystal forms are harvested from distinct crystallization conditions: two ligand-free forms, one substrate bound and two inhibitors-bound. All crystals belong either to the monoclinc P2(1)or to the orthorhombic P2(1)2(1)2(1) space groups, and exhibit diffraction limits ranging from 2.3 to 1.6 A [Savino 2008]
Cloning in Saccharopolyspora erythraea: overproduction of EryK in Escherichia coli as insoluble inclusion bodies [Lambalot 1995]; recombinant His-tagged EryK is overexpressed in BL21 STAR (DE3) Escherichia coli strain [Montemiglio 2010]; recombinant His-tagged EryK is overexpressed in the Escherichia coli BL21 [Savino 2009]; expression in Escherichia coli [Savino 2008]
Application in Saccharopolyspora erythraea: synthesis (systematically modulating the enzyme amounts of EryK and EryG by integrating additional eryK and eryG copies into the industrial strain Saccharopolyspora erythraea HL3168 E3 significantly enhances the process of biotransformation from erythromycin-D to erythromycin-A, nearly completely eliminates the by-products erythromycin-B and erythromycin-C, and efficiently improves erythromycin-A production and purity at the fermentation stage. In conjunction with other traditional and genetic ways to continuously evaluate the erythromycin-A production system) [Chen 2008]
Names used in Saccharopolyspora erythraea: EryK [Chen 2008, Lambalot 1995, Montemiglio 2010, Lee 2004, Stassi 1993, Savino 2009]; erythromycin C-12 hydroxylase [Stassi 1993]; CYP113A1 [Savino 2008]

References:
[Chen 2008] Chen, Y.; Deng, W.; Wu, J.; Qian, J.; Chu, J.; Zhuang, Y.; Zhang, S.; Liu, W. Genetic modulation of the overexpression of tailoring genes eryK and eryG leading to the improvement of erythromycin A purity and production in Saccharopolyspora erythraea fermentation (2008), Appl. Environ. Microbiol., 74, 1820-1828.
[Lambalot 1995] Lambalot, R.H.; Cane, D.E., Aparicio, J.J.; Katz, L. Overproduction and characterization of the erythromycin C-12 hydroxylase, EryK (1995), Biochemistry, 34, 1858-1866.
[Montemiglio 2010] Montemiglio, L.C.; Gianni, S.; Vallone, B.; Savino, C. Azole drugs trap cytochrome P450 EryK in alternative conformational states (2010), Biochemistry, 49, 9199-9206.
[Lee 2004] Lee, S.K.; Basnet, D.B.; Choi, C.Y.; Sohng, J.K.; Ahn, J.S.; Yoon, Y.J. The role of erythromycin C-12 hydroxylase, EryK, as a substitute for PikC hydroxylase in pikromycin biosynthesis (2004), Bioorg. Chem., 32, 549-559.
[Stassi 1993] Stassi, D.; Donadio, S.; Staver, M.J.; Katz, L. Identification of a Saccharopolyspora erythraea gene required for the final hydroxylation step in erythromycin biosynthesis (1993), J. Bacteriol., 175, 182-189.
[Savino 2009] Savino, C.; Montemiglio, L.C.; Sciara, G.; Miele, A.E.; Kendrew, S.G.; Jemth, P.; Gianni, S.; Vallone, B. Investigating the structural plasticity of a cytochrome P450: three-dimensional structures of P450 EryK and binding to its physiological substrate (2009), J. Biol. Chem., 284, 29170-29179.
[Savino 2008] Savino, C.; Sciara, G.; Miele, A.E.; Kendrew, S.G., Vallone, B. Cloning, expression, purification, crystallization and preliminary X-ray crystallographic analysis of C-12 hydroxylase EryK from Saccharopolyspora erythraea (2008), Protein Pept. Lett., 15, 1138-1141.